Cholesterol Esters
organism not stated, Comparative Toxicogenomics Database, MeSH D002788

Interactions in context:
- SCARB1 protein affects the uptake of Cholesterol Esters (PMID 23045399)
